Caption: Synthetic pathway for synthesis of 5-imidazolone derivatives
Paper: Synthesis and Antimicrobial Activity of 5-Imidazolinone Derivatives. N. C. Desai, et al. Indian J Pharm Sci. 2009 Jan-Feb;71(1):90-94. PMC2810063, SF1
Pathway figure: Synthetic pathway for synthesis of 5-imidazolone derivatives
